glyoxylic acid
organism not stated, Comparative Toxicogenomics Database, MeSH C031150

Interactions in context:
- [GSTZ1 protein results in increased metabolism of Dichloroacetic Acid] which results in increased chemical synthesis of glyoxylic acid (PMID 24632415)
